(11Z)-docosenoyl-CoA(4-) + O2 = (2E,11Z)-docosadienoyl-CoA + H2O2
Rhea reaction RHEA:86107

Participants:
- (11Z)-docosenoyl-CoA(4-): CHEBI:232625; formula C43H72N7O17P3S, charge -4; SMILES CCCCCCCCCC/C=C\CCCCCCCCCC(=O)SCCNC(=O)CCNC(=O)[C@H](O)C(C)(C)COP(=O)([O-])OP(=O)([O-])OC[C@H]1O[C@@H](n2cnc3c(N)ncnc32)[C@H](O)[C@@H]1OP(=O)([O-])[O-]
- O2 [dioxygen]: CHEBI:15379; formula O2, charge 0; SMILES O=O
- (2E,11Z)-docosadienoyl-CoA [(2E,11Z)-docosadi-2,11-enoyl-CoA(4−)]: CHEBI:232888; formula C43H70N7O17P3S, charge -4; SMILES CCCCCCCCCC/C=C\CCCCCCC/C=C/C(=O)SCCNC(=O)CCNC(=O)[C@H](O)C(C)(C)COP(=O)([O-])OP(=O)([O-])OC[C@H]1O[C@@H](n2cnc3c(N)ncnc32)[C@H](O)[C@@H]1OP(=O)([O-])[O-]
- H2O2 [hydrogen peroxide]: CHEBI:16240; formula H2O2, charge 0; SMILES OO
Reaction SMILES (left to right): CCCCCCCCCC/C=C\CCCCCCCCCC(=O)SCCNC(=O)CCNC(=O)[C@H](O)C(C)(C)COP(=O)([O-])OP(=O)([O-])OC[C@H]1O[C@@H](N2C=NC3=C2N=CN=C3N)[C@H](O)[C@@H]1OP(=O)([O-])[O-].O=O>>CCCCCCCCCC/C=C\CCCCCCC/C=C/C(=O)SCCNC(=O)CCNC(=O)[C@H](O)C(C)(C)COP(=O)([O-])OP(=O)([O-])OC[C@H]1O[C@@H](N2C=NC3=C2N=CN=C3N)[C@H](O)[C@@H]1OP(=O)([O-])[O-].[H]OO[H]
Status: preliminary, chemically balanced.
Comment: Inferred from experimental evidence in parent RHEA:78851.
Specific form of: a long-chain 2,3-saturated fatty acyl-CoA + O2 = a long-chain (2E)-enoyl-CoA + H2O2 (RHEA:78851)

Enzymes curated in Swiss-Prot (7 proteins, 7 organisms):
- Bos taurus (Bovine): ACOX1, Peroxisomal acyl-coenzyme A oxidase 1 (Q3SZP5; physiological direction left-to-right; by similarity)
- Cavia porcellus (Guinea pig): ACOX1, Peroxisomal acyl-coenzyme A oxidase 1 (Q9Z1N0; physiological direction left-to-right; by similarity)
- Homo sapiens (Human): ACOX1, Peroxisomal acyl-coenzyme A oxidase 1 (Q15067; physiological direction left-to-right; curator inference; PMID:17458872)
- Mus musculus (Mouse): Acox1, Peroxisomal acyl-coenzyme A oxidase 1 (Q9R0H0; physiological direction left-to-right; by similarity)
- Phascolarctos cinereus (Koala): ACOX1, Peroxisomal acyl-coenzyme A oxidase 1 (Q8HYL8; physiological direction left-to-right; by similarity)
- Pongo abelii (Sumatran orangutan) (Pongo pygmaeus abelii): ACOX1, Peroxisomal acyl-coenzyme A oxidase 1 (Q5RC19; physiological direction left-to-right; by similarity)
- Rattus norvegicus (Rat): Acox1, Peroxisomal acyl-coenzyme A oxidase 1 (P07872; physiological direction left-to-right; by similarity)

Literature: PMID:17458872
